ZBTB44 (zinc finger and BTB domain containing 44)
Signalling relations curated in SPIKE. Organism: Homo sapiens.

Upstream: ATM regulates (effect not stated) ZBTB44 by phosphorylation [Matsuoka 2007, PMID 17525332]
Interacts with: SMAD1 (IP) [PMID 16189514]